5-methylorsellinate (cpd38802) in ModelSEED biochemistry

formula C9H9O4, charge -1; SMILES Cc1c(O)cc(O)c(C(=O)[O-])c1C; InChIKey GIBRZOCMRFRCOQ-UHFFFAOYSA-M

Synonyms: 2,4-dihydroxy-5,6-dimethylbenzoate; 4,6-dihydroxy-2,3-dimethylbenzoate

ChEBI 146172

Formed in:
- S-Adenosyl-L-methionine + Acetyl-CoA + H+ + 3 Malonyl-CoA => 4 CoA + 3 CO2 + S-Adenosyl-homocysteine + 5-methylorsellinate (rxn55387)
Consumed in:
- ATP + NADPH + H+ + 5-methylorsellinate <=> NADP + PPi + AMP + 2,4-dihydroxy 5,6-dimethylbenzaldehyde (rxn55388)
- O2 + 5-methylorsellinate + reduced [NADPH--hemoprotein reductase] <=> H2O + H+ + 4,6-dihydroxy-2-(hydroxymethyl)-3-methylbenzoate + oxidized [NADPH--hemoprotein reductase] (rxn56138)